Elevated Homocysteine is associated with atherosclerosis
Mining literature for a comprehensive pathway analysis: A case study for retrieval of homocysteine related genes for genetic and epigenetic studies. Priyanka Sharma, et al. Lipids Health Dis. 2006;5:1-1. PMC1395315, Figure 5

Elevated Homocysteine is associated with atherosclerosis. Elevated level of homocysteine affects the cholesterol biosynthesis (branch 1), expression of extracellular matrix proteins (branch 2), enhance endothelial LOX-1 gene expression and TNFα release upon oxLDL stimulation (branch 3,branch 8), affect the expression of cell adhesion molecule (branch 4), enhance SMC proliferation by increasing cyclin A activity (branch 5), induce the expression of LPL both at the transcription and translation level presumably via PKC activation (branch 6,7) that modulates inflammatory gene response in endothelial cells. Elevated level of homocysteine also down regulate the expression of PPARs (Figure 6, branch 9). The genes marked in blue have been identified by literature based searches as mentioned in the methods section. The solid and dotted lines indicate direct and indirect (multi step) interaction/ conversion respectively.

Candidate Homo sapiens genes, from OCR of the figure and alias matching: LPL, HMGCR, MMP9, ACE, CD36
